Candidate Homo sapiens genes, from OCR of the figure and alias matching: CDS2, CDS1, PGS1, PGP, PTPMT1, CRLS1, CS

Caption: Impact of IT on mitochondrion-related gene expression and on selected mitochondrial outcomes in tissues collected from UCD-T2DM rats at 1.5 mo-post surgery. A) Fatty acid synthesis was down-regulated in response to IT surgery. Decreased gene expression of malic enzyme, pyruvate carboxylase, and the malate-oxoglutarate transporter is shown as red font. B) The lower synthesis of CL post-IT surgery is supported by the lower gene expression of key components of CL biosynthesis: CRLS1, lysocardiolipin acyltransferase (LCLAT1), CDP-diacylglycerol-3-phosphate 3-phosphatidyl transferase (PGS1), phosphatidylglycerophosphatase and protein-tyrosine phosphatase (PTPMT1), and tafazzin (TAZ). C) The activities of CS and complex IV (CCO) were evaluated in the indicated tissues at 1.5 mo post-IT (n = 10) or sham surgery (n = 10). Experimental details are presented in the Materials and Methods section. Activities were expressed as mU/mg [nmol product × (min × mg protein)−1] and they are shown as natural log of the fold-change relative to sham surgery. Statistical analysis was performed using the 2-tailed Student’s t test.
Paper: Ileal interposition surgery targets the hepatic TGF-β pathway, influencing gluconeogenesis and mitochondrial bioenergetics in the UCD-T2DM rat model of diabetes. Connie Hung, et al. FASEB J. 2019 Oct;33(10):11270-11283. PMC6766639, F4
Pathway figure: Impact of IT on mitochondrion-related gene expression and on selected mitochondrial outcomes in tissues collected from UCD-T2DM rats at 1.5 mo-post surgery
